# NPNT
Type: protein
Organism: Homo sapiens
Identifier: Q6UXI9
Protein name: Nephronectin

Targets:
1. NPNT up-regulates Myoblast_fusion (phenotype) (indirect). PMID 23612709
2. NPNT up-regulates the activity of A8/b1 integrin (complex) by binding. PMID 22613833